MNXR161796: Phospholipid: diacylglycerol acyltransferase (18:1(9Z)/20:5(5Z,8Z,11Z,14Z,17Z)/20:5(5Z,8Z,11Z,14Z,17Z))

Reaction: 1,2-Diacyl-sn-glycerol(18:1(9Z)/20:5(5Z,8Z,11Z,14Z,17Z)) (MNXM1091549) + Phosphatidylethanolamine(16:0/20:5(5Z,8Z,11Z,14Z,17Z)) (MNXM1093853) = Triacylglycerol (18:1(9Z)/20:5(5Z,8Z,11Z,14Z,17Z)/20:5(5Z,8Z,11Z,14Z,17Z)) (MNXM1094218) + 1-hexadecanoyl-sn-glycero-3-phosphoethanolamine (MNXM32511)
Not balanced or not checked.
Compounds:
- 1,2-Diacyl-sn-glycerol(18:1(9Z)/20:5(5Z,8Z,11Z,14Z,17Z)) (MNXM1091549; biggM:12dgr1819Z205n3)
- Phosphatidylethanolamine(16:0/20:5(5Z,8Z,11Z,14Z,17Z)) (MNXM1093853; biggM:pe160205n3)
- Triacylglycerol (18:1(9Z)/20:5(5Z,8Z,11Z,14Z,17Z)/20:5(5Z,8Z,11Z,14Z,17Z)) (MNXM1094218; biggM:tag1819Z205n3205n3)
- 1-hexadecanoyl-sn-glycero-3-phosphoethanolamine (MNXM32511; chebi:73004), C21H44NO7P, charge 0, SMILES CCCCCCCCCCCCCCCC(=O)OC[C@@H](O)COP(=O)([O-])OCC[NH3+]

The same reaction in each source database:
- BiGG PLDAGAT_OLE_EPA_EPA_PE_10_c (Phospholipid: diacylglycerol acyltransferase (18:1(9Z)/20:5(5Z,8Z,11Z,14Z,17Z)/20:5(5Z,8Z,11Z,14Z,17Z))): 1-Acyl-sn-glycero-3-phosphoethanolamine (n-C16:0) + Triacylglycerol (18:1(9Z)/20:5(5Z,8Z,11Z,14Z,17Z)/20:5(5Z,8Z,11Z,14Z,17Z)) = 1,2-Diacyl-sn-glycerol(18:1(9Z)/20:5(5Z,8Z,11Z,14Z,17Z)) + Phosphatidylethanolamine(16:0/20:5(5Z,8Z,11Z,14Z,17Z))
